Text mining of the figure suggests these Homo sapiens genes: APC, NRCAM, OCLN, CD2, CD80, CD86, ITGAL, JAM2, ICAM2, ITGB2, CNTN2, ICOSLG, ICOS, ESAM, CNTNAP2, TH, CD4, CD40, NTNG2, PVR, TIGIT, CD99, ITGA9, MPZ, MAG, ITGAV, CDH2, CD28, SELL, ITGA6, ITGAM, CD34, NFASC, ALCAM, CD6, SELPLG, SELP, CD226, SELE, PTPRM, CDH4, CD22, PTPRC, CLDN2, SPN, ITGA4, ITGB7

Caption: Note that CD276 is also known as B7-H3. Up-regulated gene markers (orange) are involved in pathways such as T-cell receptor signalling and leucocyte transendothelial migration.
Paper: Long non-coding RNA TCONS_00000200 as a non-invasive biomarker in patients with intracranial aneurysm. Chenghan Wu, et al. Biosci Rep. 2019 Nov 29;39(11):BSR20182224. PMC6879357, Figure 6
Pathway figure: Long non-coding RNA TCONS_00000200 as a non-invasive biomarker in patients with intracranial aneurysm.
